Organism: Homo sapiens

Regulation collected from pathway and interaction resources:
1. [this gene product] ([this gene product]) acts on [this gene product] [Cellinker, DIP, HINT, IntAct; PMID 32589946, 21300289]
2. CD72 (B-cell differentiation antigen CD72) acts on [this gene product] [Cellinker, Wojtowicz2020; PMID 32822567]
3. CDH13 (Cadherin-13) acts on [this gene product] [Cellinker; PMID 32589946]
4. Signalling regulators without a cited paper, each acts on [this gene product]: NCAM1 [CellChatDB, Wang]
5. FOXP3 (Forkhead box protein P3) regulates transcription of [this gene product] [HTRIdb; PMID 20554955]
6. Binding partners, no direction known: PRNP [HPRD, SPIKE; PMID 15146195, 16713569]; PRNP [HPRD, SPIKE; PMID 15146195, 16713569]

Intercellular roles and location: adhesion, cell adhesion, cell surface, cell surface ligand, extracellular, intracellular, plasma membrane, plasma membrane transmembrane, receptor, transmembrane, transmembrane predicted

Target: NCAM2
Identifier: O15394
Protein name: Neural cell adhesion molecule 2